Pathway figure: Trehalose enhances neuronal differentiation and inhibits cell cycle progression
Paper: Trehalose enhances neuronal differentiation with VEGF secretion in human iPSC-derived neural stem/progenitor cells. Sean K. Roose, et al. Regen Ther. 2025 Dec;30(NA). PMC12246652, F4
Possible Homo sapiens genes, matched automatically to the figure's text: TIMP2, FEV, RHOD, GPR17, LMNB2, LRRC4, LRRTM2, HDAC1, HDAC2, E2F6, MYC, POMC, EP400, STAT3, RBL2, TBX2, ID3

Caption: Trehalose enhances neuronal differentiation and inhibits cell cycle progression. a 698 upregulated genes and 316 downregulated genes detected by RNA-seq were integrated to perform Ingenuity Pathway Analysis. b Diagram showing the detected genes associated with the differentiation of neural cells. c Graphical summary of the Ingenuity Pathway Analysis. n = 4 for both control and trehalose groups
